Relations of Homo sapiens FUT8-AS1 in Comparative Toxicogenomics Database, through Pathway Commons
Pathway Commons computed the links between genes from records about chemicals. Many just mean that two genes share a chemical or a treatment in the cited papers.

FUT8-AS1 has its expression controlled by EGF [PMID 24758408]; INS [PMID 28628672]; NOG [PMID 27188386].
FUT8-AS1 is affected by 17beta-estradiol [PMID 24758408]; 3-isobutyl-1-methyl-7H-xanthine [PMID 28628672]; bisphenol A [PMID 28628672]; dexamethasone [PMID 28628672]; dorsomorphin [PMID 27188386]; entinostat [PMID 27188386]; indometacin [PMID 28628672]; methylmercury chloride [PMID 28001369]; phenylmercury acetate [PMID 26272509, 27188386]; trichostatin A [PMID 26272509, 27188386]; valproic acid [PMID 24935251, 25979313, 27188386, 29154799]; vorinostat [PMID 27188386]; zoledronic acid [PMID 24714768].